Level of organisation: Individual
Component: process fertility (D005298), action decreased
Component: process fertilization (GO:0009566), object fertility (D005298), action decreased
Upstream events: disrupted, ovarian cycle; Malformation, Male reproductive tract; Hyperplasia, Leydig cell; Decreased sperm quantity or quality in the adult, Decreased fertility; Impaired, Spermatogenesis; Decreased spermatogenesis; decreased oocyte maturation; Deposition of Ionizing Energy; Increase, Oocyte apoptosis; Decrease, Sperm count; Increase, Lipid peroxidation; Disrupted, Spermatogenesis and Sperm quality; prolonged, estrus cycle
Downstream events: Decrease, Population growth rate; Decrease of egg production and cummulative fecundity
Taxa (evidence): rat (high), mouse (high), human (high)
Life stages: Adult, reproductively mature (high), Juvenile (high), Adults (high)
Sex: Male (high), Female (high)

Name: decreased, Fertility
Key event 406, AOP-Wiki

Part of:
- Aromatase (Cyp19a1) reduction leading to impaired fertility in adult female (AOP 7, as adverse outcome)
- PPARα activation in utero leading to impaired fertility in males (AOP 18, as adverse outcome)
- PPARα activation leading to impaired fertility in adult male rodents (AOP 51, as adverse outcome)
- Glucocorticoid Receptor (GR) Mediated Adult Leydig Cell Dysfunction Leading to Decreased Male Fertility (AOP 64, as adverse outcome)
- Androgen receptor (AR) antagonism leading to decreased fertility in females (AOP 345, as adverse outcome)
- Inhibition of 11β-Hydroxysteroid Dehydrogenase leading to decreased population trajectory (AOP 348, as key event)
- Inhibition of 11β-hydroxylase leading to decresed population trajectory (AOP 349, as key event)
- Deposition of ionizing energy leads to population decline via impaired meiosis (AOP 396, as key event)
- Decreased ALDH1A (RALDH) activity leading to decreased fertility via disrupted meiotic initiation of fetal oogonia (AOP 398, as adverse outcome)
- Inhibition of CYP26B1 activity in fetal testis leading to reduced fertility (AOP 400, as adverse outcome)
- Glutathione conjugation leading to reproductive dysfunction via oxidative stress (AOP 492, as adverse outcome)
- DBDPE-induced DNA strand breaks and LDH activity inhibition leading to population growth rate decline via energy metabolism disrupt and apoptosis (AOP 592, as adverse outcome)
- Activation, estrogen receptor alpha leads to decreased fertility via prolonged estrus cycle (AOP 640, as adverse outcome)

How it works:
Biological state
capability to produce offspring
Biological compartments
System
General role in biology
Fertility is the capacity to conceive or induce conception. Impairment of fertility represents disorders of male or female reproductive functions or capacity.

How it is measured or detected:
As a measure, fertility rate, is the number of offspring born per mating pair, individual or population.

Taxonomic applicability:
Plausible domain of applicability
Taxonomic applicability: The impaired fertility may also have relevance for fish, mammals, amphibians, reptiles, birds and and invertebrates with sexual reproduction.
Life stage applicability: The impaired fertility can be measured at juveniles and adults.
Sex applicability: The impaired fertility can be measured in both male and female species.

References:
OECD (2001), Test No. 416: Two-Generation Reproduction Toxicity, OECD Guidelines for the Testing of Chemicals, Section 4, OECD Publishing, Paris, https://doi.org/10.1787/9789264070868-en.
OECD (2018), Test No. 443: Extended One-Generation Reproductive Toxicity Study, OECD Guidelines for the Testing of Chemicals, Section 4, OECD Publishing, Paris, https://doi.org/10.1787/9789264185371-en.
OECD (2018), Test No. 414: Prenatal Developmental Toxicity Study, OECD Guidelines for the Testing of Chemicals, Section 4, OECD Publishing, Paris, https://doi.org/10.1787/9789264070820-en.
OECD (2018), "Reproduction/Developmental Toxicity Screening Test (OECD TG 421) and Combined Repeated Dose Toxicity Study with the Reproduction/Developmental Toxicity Screening Test (OECD TG 422)", in Revised Guidance Document 150 on Standardised Test Guidelines for Evaluating Chemicals for Endocrine Disruption, OECD Publishing, Paris, https://doi.org/10.1787/9789264304741-25-en.